Organism: Neisseria meningitidis serogroup B / serotype 15 (strain H44/76)

Sub-pathway: AMP from ADP
Step 1 of 1: Adenylate kinase, gene adk (NMBH4476_1363), UniProt E6MY99, EC 2.7.4.3
  AMP + ATP = 2 ADP [RHEA:12973]
  Location: Cytoplasm
  Evidence for the pathway: by sequence model

Pathway: AMP biosynthesis via salvage pathway (purine metabolism) in Neisseria meningitidis serogroup B / serotype 15 (strain H44/76).
